Organism: Saccharomyces cerevisiae S288C
Source: YHTP2008, clusters from affinity purification and mass spectrometry

Subunits:
1. BOI2
2. CDC24

Complex: High-throughput cluster 261